THI4 (SGD:S000003376)
GO-CAM causal activity model. Organism: Saccharomyces cerevisiae S288C.

Annotated activities:
- THI4 has cysteine-dependent adenosine diphosphate thiazole synthase activity [direct assay: PMID 22031445]
- THI4 has ferrous iron binding [direct assay: PMID 22031445]
- THI4 acts in thiazole biosynthetic process [direct assay: PMID 22031445]
- THI4 acts in thiamine biosynthetic process [mutant phenotype: PMID 7941734]
Other statements:
- THI4 (located in cytosol) [direct assay: PMID 16850348]